Relations of Homo sapiens SLC38A1 in Recon X, through Pathway Commons
The pairs below are inferred automatically from reactions and complexes. Any citations are for those, not for the pair itself.

SLC38A1 catalyses a step that follows the step catalysed by ABCA1 [PMID 200, 1348489, 1376926, 7534987, 8954799, 10391915 and 13 more]; ACE2 [PMID 1348489, 7534987, 8954799, 10747860, 10891391, 10930503 and 10 more]; ANPEP [PMID 6126478, 10747860, 10891391, 10930503, 11325958, 11342143 and 1 more]; ATP1A1 [PMID 1348489, 1376926, 2430951, 2477373, 2559024, 2838329 and 25 more]; ATP1A2 [PMID 1348489, 1376926, 2430951, 2477373, 2559024, 2838329 and 25 more]; ATP1A3 [PMID 1348489, 1376926, 2430951, 2477373, 2559024, 2838329 and 25 more]; ATP1A4 [PMID 1348489, 1376926, 2430951, 2477373, 2559024, 2838329 and 25 more]; ATP1B1 [PMID 1348489, 1376926, 2430951, 2477373, 2559024, 2838329 and 25 more]; ATP1B2 [PMID 1348489, 1376926, 2430951, 2477373, 2559024, 2838329 and 25 more]; ATP1B3 [PMID 1348489, 1376926, 2430951, 2477373, 2559024, 2838329 and 25 more]; ATP1B4 [PMID 1348489, 1376926, 7534987, 8833915, 8954799, 9159180 and 12 more]; CPA1 [PMID 1309362, 1348489, 1376926, 1800960, 7534987, 8954799 and 9 more]; CPA2 [PMID 1309362, 1348489, 1376926, 1800960, 7534987, 8954799 and 9 more]; CPA6 [PMID 1309362, 1348489, 1376926, 1800960, 7534987, 8954799 and 9 more]; LAP3 [PMID 6126478, 10747860, 10891391, 10930503, 11325958, 11342143 and 1 more]; SLC12A1 [PMID 1348489, 1376926, 7534987, 7629105, 8640224, 8954799 and 14 more]; SLC13A1 [PMID 1348489, 1376926, 7534987, 8954799, 10391915, 10747860 and 11 more]; SLC13A2 [PMID 1348489, 1376926, 7534987, 8946005, 8954799, 8967342 and 13 more]; SLC13A3 [PMID 1348489, 1376926, 7534987, 8954799, 10099705, 10391915 and 11 more]; SLC13A4 [PMID 1348489, 1376926, 7534987, 8954799, 10391915, 10535998 and 11 more]; SLC13A5 [PMID 1348489, 1376926, 7534987, 8946005, 8954799, 8967342 and 13 more]; SLC16A10 [PMID 1348489, 7534987, 8954799, 10747860, 10891391, 10930503 and 10 more]; SLC17A1 [PMID 1348489, 1376926, 7534987, 8815811, 8954799, 10391915 and 13 more]; SLC17A2 [PMID 1348489, 1376926, 7534987, 8815811, 8954799, 10391915 and 13 more]; SLC17A3 [PMID 1348489, 1376926, 7534987, 8815811, 8954799, 10391915 and 13 more].
SLC38A1 catalyses a step that follows the step catalysed by SLC17A4 [PMID 1348489, 1376926, 7534987, 8815811, 8954799, 10391915 and 13 more]; SLC1A4 [PMID 1348489, 7534987, 8954799, 10747860, 10891391, 10930503 and 10 more]; SLC1A5 [PMID 1348489, 7534987, 8702519, 8954799, 10698697, 10747860 and 11 more]; SLC20A1 [PMID 1348489, 1376926, 7534987, 8815811, 8954799, 10391915 and 13 more]; SLC23A1 [PMID 1348489, 1376926, 7534987, 8954799, 10391915, 10471399 and 14 more]; SLC24A2 [PMID 1348489, 1376926, 7534987, 8954799, 9478004, 10391915 and 15 more]; SLC24A3 [PMID 1348489, 1376926, 7534987, 8954799, 9478004, 10391915 and 15 more]; SLC27A2 [PMID 1348489, 1376926, 7534987, 8954799, 10391915, 10479480 and 12 more]; SLC27A3 [PMID 1348489, 1376926, 7534987, 8954799, 9878842, 10391915 and 12 more]; SLC27A4 [PMID 1348489, 1376926, 7534987, 8954799, 9878842, 10391915 and 12 more]; SLC27A5 [PMID 1348489, 1376926, 7534987, 8954799, 10391915, 10479480 and 12 more]; SLC32A1 [PMID 10747860, 10891391, 10930503, 11325958, 11342143, 11414754 and 2 more]; SLC34A2 [PMID 1348489, 1376926, 7534987, 8815811, 8954799, 10391915 and 13 more]; SLC34A3 [PMID 1348489, 1376926, 7534987, 8815811, 8954799, 10391915 and 13 more]; SLC36A1 [PMID 1348489, 7534987, 8954799, 10747860, 10891391, 10930503 and 9 more]; SLC38A3 [PMID 1348489, 1376926, 7534987, 8954799, 10391915, 10747860 and 12 more]; SLC38A5 [PMID 1348489, 1376926, 7534987, 8954799, 10391915, 10747860 and 12 more]; SLC3A1 [PMID 1348489, 1376926, 7534987, 8954799, 10391915, 10747860 and 13 more]; SLC3A2 [PMID 200, 1348489, 1376926, 7534987, 8954799, 10391915 and 17 more]; SLC43A1 [PMID 1348489, 1376926, 7534987, 8954799, 10391915, 10747860 and 12 more]; SLC43A2 [PMID 1348489, 1376926, 7534987, 8954799, 10391915, 10747860 and 13 more]; SLC4A10 [PMID 1348489, 1376926, 7534987, 8954799, 10391915, 10747860 and 10 more]; SLC4A7 [PMID 1348489, 1376926, 7534987, 8954799, 9235899, 9651366 and 21 more]; SLC4A8 [PMID 1348489, 1376926, 7534987, 8954799, 10391915, 10747860 and 10 more]; SLC5A1 [PMID 1348489, 1372904, 1376926, 2490366, 7534987, 7537337 and 23 more].
SLC38A1 catalyses a step that follows the step catalysed by SLC5A10 [PMID 1348489, 1372904, 1376926, 1415574, 7534987, 7537337 and 18 more]; SLC5A11 [PMID 1348489, 1372904, 1376926, 7534987, 7537337, 7789985 and 16 more]; SLC5A12 [PMID 1348489, 1372904, 1376926, 1415574, 7534987, 7537337 and 18 more]; SLC5A2 [PMID 1348489, 1372904, 1376926, 1415574, 7534987, 7537337 and 18 more]; SLC5A3 [PMID 1348489, 1372904, 1376926, 1415574, 2490366, 7534987 and 29 more]; SLC5A5 [PMID 1348489, 1372904, 1376926, 2490366, 7534987, 7537337 and 23 more]; SLC5A7 [PMID 1348489, 1376926, 7534987, 8954799, 10391915, 10747860 and 12 more]; SLC5A9 [PMID 1348489, 1372904, 1376926, 1415574, 7534987, 7537337 and 19 more]; SLC6A1 [PMID 1348489, 1376926, 7534987, 8954799, 10391915, 10747860 and 10 more]; SLC6A11 [PMID 1348489, 1376926, 7534987, 8954799, 10391915, 10747860 and 10 more]; SLC6A12 [PMID 1348489, 1376926, 7534987, 8954799, 10391915, 10747860 and 10 more]; SLC6A13 [PMID 1348489, 1376926, 7534987, 8954799, 10391915, 10747860 and 10 more]; SLC6A2 [PMID 1348489, 1376926, 7534987, 8954799, 10391915, 10747860 and 10 more]; SLC6A3 [PMID 1348489, 1376926, 7534987, 8954799, 10391915, 10747860 and 10 more]; SLC6A4 [PMID 1348489, 1376926, 7534987, 8954799, 10391915, 10747860 and 10 more]; SLC6A5 [PMID 1348489, 1376926, 7534987, 8954799, 10391915, 10747860 and 10 more]; SLC6A6 [PMID 1348489, 1376926, 7534987, 8954799, 10391915, 10747860 and 10 more]; SLC6A7 [PMID 1348489, 1376926, 7534987, 8954799, 10391915, 10747860 and 10 more]; SLC6A8 [PMID 1348489, 1376926, 7534987, 8954799, 10391915, 10747860 and 10 more]; SLC7A10 [PMID 1348489, 7534987, 8954799, 10734121, 10747860, 10863037 and 9 more]; SLC7A5 [PMID 1348489, 1376926, 7534987, 8954799, 10391915, 10747860 and 12 more]; SLC7A6 [PMID 1348489, 1376926, 7534987, 8954799, 10391915, 10747860 and 10 more]; SLC7A8 [PMID 200, 1348489, 1376926, 7534987, 8954799, 10391915 and 15 more]; SLC7A9 [PMID 1348489, 1376926, 7534987, 8954799, 10391915, 10747860 and 13 more]; SLC8A2 [PMID 1348489, 1376926, 2484986, 7534987, 8954799, 10391915 and 11 more].
SLC38A1 catalyses a step that follows the step catalysed by SLC9A1 [PMID 1348489, 1376926, 2536298, 2581505, 7534987, 7631746 and 18 more]; SLC9A2 [PMID 1348489, 1376926, 2536298, 2581505, 7534987, 7631746 and 18 more]; SLC9A3 [PMID 1348489, 1376926, 2536298, 2581505, 7534987, 7631746 and 18 more]; SLC9A4 [PMID 1348489, 1376926, 2536298, 2581505, 7534987, 7631746 and 18 more]; TPSAB1 [PMID 1348489, 1376926, 1800960, 7534987, 8954799, 10391915 and 8 more]; TPSB2 [PMID 1348489, 1376926, 1800960, 7534987, 8954799, 10391915 and 8 more]; TPSD1 [PMID 1348489, 1376926, 1800960, 7534987, 8954799, 10391915 and 8 more].
SLC38A1 catalyses a step that precedes the step catalysed by ABCA1 [PMID 200, 1348489, 1376926, 7534987, 8954799, 10391915 and 13 more]; ACE2 [PMID 1348489, 7534987, 8954799, 10747860, 10891391, 10930503 and 10 more]; ACY1 [PMID 9518469, 10747860, 10891391, 10930503, 11325958]; ACY3 [PMID 8252036, 10747860, 10837925, 10891391, 10930503, 11325958 and 2 more]; ALDH1A3 [PMID 6884990, 10747860, 10891391, 10930503, 11325958, 11342143 and 2 more]; ALDH3A1 [PMID 6884990, 10747860, 10891391, 10930503, 11325958, 11342143 and 2 more]; ALDH3B1 [PMID 6884990, 10747860, 10891391, 10930503, 11325958, 11342143 and 2 more]; ALDH3B2 [PMID 6884990, 10747860, 10891391, 10930503, 11325958, 11342143 and 2 more]; ASNS [PMID 2564390, 2886907, 10747860, 10891391, 10930503, 11325958 and 2 more]; ATP1A1 [PMID 1348489, 1376926, 2430951, 2477373, 2559024, 2838329 and 25 more]; ATP1A2 [PMID 1348489, 1376926, 2430951, 2477373, 2559024, 2838329 and 25 more]; ATP1A3 [PMID 1348489, 1376926, 2430951, 2477373, 2559024, 2838329 and 25 more]; ATP1A4 [PMID 1348489, 1376926, 2430951, 2477373, 2559024, 2838329 and 25 more]; ATP1B1 [PMID 1348489, 1376926, 2430951, 2477373, 2559024, 2838329 and 25 more]; ATP1B2 [PMID 1348489, 1376926, 2430951, 2477373, 2559024, 2838329 and 25 more]; ATP1B3 [PMID 1348489, 1376926, 2430951, 2477373, 2559024, 2838329 and 25 more]; ATP1B4 [PMID 1348489, 1376926, 7534987, 8833915, 8954799, 9159180 and 12 more]; BAAT [PMID 10747860, 10891391, 10930503, 11325958, 11342143, 11414754 and 1 more]; BCAT1 [PMID 1348489, 1376926, 6933702, 7534987, 8954799, 9165094 and 9 more]; CAD [PMID 19472, 6469715, 10347152, 10747860, 10891391, 10930503 and 3 more]; CNDP1 [PMID 1348489, 4919261, 6993048, 7534987, 8954799, 10747860 and 11 more]; CNDP2 [PMID 964683, 1348489, 1376926, 4074331, 4919261, 6993048 and 15 more]; CTPS2 [PMID 10747860, 10891391, 10899599, 10930503, 11325958, 11342143 and 2 more]; DPEP1 [PMID 964683, 1348489, 1376926, 4074331, 7534987, 8954799 and 11 more]; ENPP1 [PMID 3741411, 6884990, 10747860, 10884298, 10891391, 10930503 and 6 more].
SLC38A1 catalyses a step that precedes the step catalysed by GATM [PMID 8547310, 10747860, 10891391, 10930503, 11325958, 11342143 and 1 more]; GFPT1 [PMID 1460020, 10198162, 10747860, 10891391, 10930503, 11325958 and 3 more]; GFPT2 [PMID 1460020, 10198162, 10747860, 10891391, 10930503, 11325958 and 3 more]; GGT1 [PMID 1348489, 7534987, 8954799, 10747860, 10891391, 10930503 and 8 more]; GMPS [PMID 8089153, 10747860, 10891391, 10930503, 11325958, 11342143 and 1 more]; GNMT [PMID 10747860, 10843803, 10891391, 10930503, 11325958, 11342143 and 2 more]; GOT1 [PMID 1348489, 7534987, 8954799, 10747860, 10891391, 10930503 and 7 more]; GPT [PMID 1348489, 7534987, 8954799, 10747860, 10891391, 10930503 and 8 more]; GPT2 [PMID 1348489, 7534987, 8954799, 10747860, 10891391, 10930503 and 8 more]; GSS [PMID 10747860, 10891391, 10930503, 11325958, 11342143, 11414754]; LAP3 [PMID 1348489, 1376926, 1908238, 1931152, 7534987, 8954799 and 9 more]; MAT1A [PMID 10747860, 10891391, 10930503, 11325958]; MAT2A [PMID 10747860, 10891391, 10930503, 11325958]; MAT2B [PMID 10747860, 10891391, 10930503, 11325958]; NADSYN1 [PMID 10747860, 10891391, 10930503, 11325958, 11342143, 11414754 and 1 more]; NME1 [PMID 1296212, 3003500, 4762917, 4797019, 4822504, 5059882 and 7 more]; NME1-NME2 [PMID 1296212, 3003500, 4762917, 4797019, 4822504, 5059882 and 7 more]; NME2 [PMID 1296212, 3003500, 4762917, 4797019, 4822504, 5059882 and 7 more]; NME3 [PMID 1296212, 3003500, 4762917, 4797019, 4822504, 5059882 and 7 more]; NME4 [PMID 1296212, 3003500, 4762917, 4797019, 4822504, 5059882 and 7 more]; NME5 [PMID 1296212, 3003500, 4762917, 4797019, 4822504, 5059882 and 7 more]; NME6 [PMID 1296212, 3003500, 4762917, 4797019, 4822504, 5059882 and 7 more]; NME7 [PMID 1296212, 3003500, 4762917, 4797019, 4822504, 5059882 and 7 more]; NUDT12 [PMID 3741411, 6884990, 10747860, 10884298, 10891391, 10930503 and 6 more]; OGDH [PMID 1348489, 3298976, 4074362, 7534987, 8954799, 10747860 and 9 more].
SLC38A1 catalyses a step that precedes the step catalysed by OGDHL [PMID 1348489, 3298976, 4074362, 7534987, 8954799, 10747860 and 9 more]; PAH [PMID 1348489, 7534987, 8954799, 9450897, 10727395, 10747860 and 9 more]; PEPD [PMID 2317925, 10747860, 10891391, 10930503, 11325958, 11342143 and 4 more]; PKLR [PMID 1296212, 3003500, 4762917, 4797019, 4822504, 5059882 and 7 more]; PKM [PMID 1296212, 3003500, 4762917, 4797019, 4822504, 5059882 and 7 more]; PLD2 [PMID 10747860, 10891391, 10930503, 11182251, 11325958, 11342143 and 1 more]; PLPBP [PMID 1348489, 7534987, 8954799, 10747860, 10891391, 10930503 and 7 more]; PPAT [PMID 8106516, 8380692, 9108165, 10747860, 10891391, 10930503 and 3 more]; PRODH2 [PMID 10192398, 10747860, 10891391, 10930503, 11325958, 11342143 and 2 more]; PTDSS1 [PMID 10747860, 10891391, 10930503, 11325958, 11342143, 11414754]; PTDSS2 [PMID 10747860, 10891391, 10930503, 11325958, 11342143, 11414754]; SDS [PMID 2674117, 10747860, 10891391, 10930503, 11325958, 11342143 and 2 more]; SHMT1 [PMID 8505317, 8611185, 9038835, 10747860, 10891391, 10930503 and 3 more]; SLC12A1 [PMID 1348489, 1376926, 7534987, 7629105, 8640224, 8954799 and 14 more]; SLC13A1 [PMID 1348489, 1376926, 7534987, 8954799, 10391915, 10747860 and 11 more]; SLC13A2 [PMID 1348489, 1376926, 7534987, 8946005, 8954799, 8967342 and 13 more]; SLC13A3 [PMID 1348489, 1376926, 7534987, 8954799, 10099705, 10391915 and 11 more]; SLC13A4 [PMID 1348489, 1376926, 7534987, 8954799, 10391915, 10535998 and 11 more]; SLC13A5 [PMID 1348489, 1376926, 7534987, 8946005, 8954799, 8967342 and 13 more]; SLC16A10 [PMID 1348489, 7534987, 8954799, 10747860, 10891391, 10930503 and 10 more]; SLC17A1 [PMID 1348489, 1376926, 7534987, 8815811, 8954799, 10391915 and 13 more]; SLC17A2 [PMID 1348489, 1376926, 7534987, 8815811, 8954799, 10391915 and 13 more]; SLC17A3 [PMID 1348489, 1376926, 7534987, 8815811, 8954799, 10391915 and 14 more]; SLC17A4 [PMID 1348489, 1376926, 7534987, 8815811, 8954799, 10391915 and 13 more]; SLC1A4 [PMID 1348489, 7534987, 8954799, 10747860, 10891391, 10930503 and 10 more].
SLC38A1 catalyses a step that precedes the step catalysed by SLC1A5 [PMID 1348489, 7534987, 8702519, 8954799, 10698697, 10747860 and 11 more]; SLC20A1 [PMID 1348489, 1376926, 7534987, 8815811, 8954799, 10391915 and 13 more]; SLC23A1 [PMID 1348489, 1376926, 7534987, 8954799, 10391915, 10471399 and 14 more]; SLC24A2 [PMID 1348489, 1376926, 7534987, 8954799, 9478004, 10391915 and 15 more]; SLC24A3 [PMID 1348489, 1376926, 7534987, 8954799, 9478004, 10391915 and 15 more]; SLC27A2 [PMID 1348489, 1376926, 7534987, 8954799, 10391915, 10479480 and 12 more]; SLC27A3 [PMID 1348489, 1376926, 7534987, 8954799, 9878842, 10391915 and 12 more]; SLC27A4 [PMID 1348489, 1376926, 7534987, 8954799, 9878842, 10391915 and 12 more]; SLC27A5 [PMID 1348489, 1376926, 7534987, 8954799, 10391915, 10479480 and 12 more]; SLC32A1 [PMID 10747860, 10891391, 10930503, 11325958, 11342143, 11414754 and 2 more]; SLC34A2 [PMID 1348489, 1376926, 7534987, 8815811, 8954799, 10391915 and 13 more]; SLC34A3 [PMID 1348489, 1376926, 7534987, 8815811, 8954799, 10391915 and 13 more]; SLC36A1 [PMID 1348489, 7534987, 8954799, 10747860, 10891391, 10930503 and 9 more]; SLC38A3 [PMID 1348489, 1376926, 7534987, 8954799, 10391915, 10747860 and 12 more]; SLC38A5 [PMID 1348489, 1376926, 7534987, 8954799, 10391915, 10747860 and 12 more]; SLC3A1 [PMID 1348489, 1376926, 7534987, 8954799, 10391915, 10747860 and 13 more]; SLC3A2 [PMID 200, 1348489, 1376926, 7534987, 8954799, 10391915 and 17 more]; SLC43A1 [PMID 1348489, 1376926, 7534987, 8954799, 10391915, 10747860 and 12 more]; SLC43A2 [PMID 1348489, 1376926, 7534987, 8954799, 10391915, 10747860 and 13 more]; SLC4A10 [PMID 1348489, 1376926, 7534987, 8954799, 10391915, 10747860 and 10 more]; SLC4A7 [PMID 1348489, 1376926, 7534987, 8954799, 9235899, 9651366 and 21 more]; SLC4A8 [PMID 1348489, 1376926, 7534987, 8954799, 10391915, 10747860 and 10 more]; SLC5A1 [PMID 1348489, 1372904, 1376926, 2490366, 7534987, 7537337 and 23 more]; SLC5A10 [PMID 1348489, 1372904, 1376926, 1415574, 7534987, 7537337 and 18 more]; SLC5A11 [PMID 1348489, 1372904, 1376926, 7534987, 7537337, 7789985 and 16 more].
SLC38A1 catalyses a step that precedes the step catalysed by SLC5A12 [PMID 1348489, 1372904, 1376926, 1415574, 7534987, 7537337 and 18 more]; SLC5A2 [PMID 1348489, 1372904, 1376926, 1415574, 7534987, 7537337 and 18 more]; SLC5A3 [PMID 1348489, 1372904, 1376926, 1415574, 2490366, 7534987 and 29 more]; SLC5A5 [PMID 1348489, 1372904, 1376926, 2490366, 7534987, 7537337 and 23 more]; SLC5A7 [PMID 1348489, 1376926, 7534987, 8954799, 10391915, 10747860 and 12 more]; SLC5A9 [PMID 1348489, 1372904, 1376926, 1415574, 7534987, 7537337 and 19 more]; SLC6A1 [PMID 1348489, 1376926, 7534987, 8954799, 10391915, 10747860 and 10 more]; SLC6A11 [PMID 1348489, 1376926, 7534987, 8954799, 10391915, 10747860 and 10 more]; SLC6A12 [PMID 1348489, 1376926, 7534987, 8954799, 10391915, 10747860 and 10 more]; SLC6A13 [PMID 1348489, 1376926, 7534987, 8954799, 10391915, 10747860 and 10 more]; SLC6A2 [PMID 1348489, 1376926, 7534987, 8954799, 10391915, 10747860 and 10 more]; SLC6A3 [PMID 1348489, 1376926, 7534987, 8954799, 10391915, 10747860 and 10 more]; SLC6A4 [PMID 1348489, 1376926, 7534987, 8954799, 10391915, 10747860 and 10 more]; SLC6A5 [PMID 1348489, 1376926, 7534987, 8954799, 10391915, 10747860 and 10 more]; SLC6A6 [PMID 1348489, 1376926, 7534987, 8010975, 8954799, 10391915 and 11 more]; SLC6A7 [PMID 1348489, 1376926, 7534987, 8954799, 10391915, 10747860 and 10 more]; SLC6A8 [PMID 1348489, 1376926, 7534987, 8954799, 10391915, 10747860 and 10 more]; SLC7A10 [PMID 1348489, 7534987, 8954799, 10734121, 10747860, 10863037 and 9 more]; SLC7A5 [PMID 1348489, 1376926, 7534987, 8954799, 10391915, 10747860 and 12 more]; SLC7A6 [PMID 1348489, 1376926, 7534987, 8954799, 10391915, 10747860 and 10 more]; SLC7A8 [PMID 200, 1348489, 1376926, 7534987, 8954799, 10391915 and 15 more]; SLC7A9 [PMID 1348489, 1376926, 7534987, 8954799, 10391915, 10747860 and 13 more]; SLC8A2 [PMID 1348489, 1376926, 2484986, 7534987, 8954799, 10391915 and 11 more]; SLC9A1 [PMID 1348489, 1376926, 2536298, 2581505, 7534987, 7631746 and 18 more]; SLC9A2 [PMID 1348489, 1376926, 2536298, 2581505, 7534987, 7631746 and 18 more].
SLC38A1 catalyses a step that precedes the step catalysed by SLC9A3 [PMID 1348489, 1376926, 2536298, 2581505, 7534987, 7631746 and 18 more]; SLC9A4 [PMID 1348489, 1376926, 2536298, 2581505, 7534987, 7631746 and 18 more]; SLC9A7 [PMID 1348489, 1376926, 7534987, 8954799, 10391915, 10747860 and 12 more]; SLC9A8 [PMID 1348489, 1376926, 7534987, 8954799, 10391915, 10747860 and 11 more]; SPTLC1 [PMID 10747860, 10891391, 10930503, 11325958, 11342143, 11414754]; SPTLC2 [PMID 10747860, 10891391, 10930503, 11325958, 11342143, 11414754]; TPP1 [PMID 3293467, 4778946, 6746633, 7171621, 10747860, 10891391 and 4 more].
SLC38A1 controls transport of the chemical L-alanine [PMID 1348489, 7534987, 8954799, 10747860, 10891391, 10930503 and 7 more]; L-asparagine [PMID 10747860, 10891391, 10930503, 11325958, 11342143, 11414754]; L-glutamine [PMID 10747860, 10891391, 10930503, 11325958, 11342143, 11414754]; L-leucine [PMID 1348489, 1376926, 7534987, 8954799, 10391915, 10891391 and 7 more]; L-methionine [PMID 10747860, 10891391, 10930503, 11325958]; L-phenylalanine [PMID 1348489, 7534987, 8954799, 10747860, 10891391, 10930503 and 7 more]; L-proline [PMID 10747860, 10891391, 10930503, 11325958, 11342143, 11414754]; L-serine [PMID 10747860, 10891391, 10930503, 11325958, 11342143, 11414754]; L-threonine [PMID 10747860, 10891391, 10930503, 11325958]; Sodium [PMID 1348489, 1376926, 7534987, 8954799, 10391915, 10747860 and 9 more]; glycine [PMID 10747860, 10891391, 10930503, 11325958, 11342143, 11414754].